RHEA:28202: ferredoxin:protochlorophyllide reductase (ATP-dependent) (part 2 of 2)

- Parasynechococcus marenigrum (strain WH8102): chlL, Light-independent protochlorophyllide reductase iron-sulfur ATP-binding protein (Q7U5I2; by sequence model); chlB, Light-independent protochlorophyllide reductase subunit B (Q7U5I3; by sequence model); chlN, Light-independent protochlorophyllide reductase subunit N (Q7U5I4; by sequence model)
- Pelodictyon phaeoclathratiforme (strain DSM 5477 / BU-1): bchB, Light-independent protochlorophyllide reductase subunit B (B4SC78; by sequence model); bchL, Light-independent protochlorophyllide reductase iron-sulfur ATP-binding protein (B4SC79; by sequence model)
- Physcomitrium patens (Spreading-leaved earth moss) (Physcomitrella patens): chlB, Light-independent protochlorophyllide reductase subunit B (Q6YXN5; by sequence model); chlN, Light-independent protochlorophyllide reductase subunit N (Q6YXP4; by sequence model); chlL, Light-independent protochlorophyllide reductase iron-sulfur ATP-binding protein (Q6YXQ7; by sequence model)
- Picea abies (Norway spruce) (Picea excelsa): chlL, Light-independent protochlorophyllide reductase iron-sulfur ATP-binding protein (O47041; by sequence model)
- Picea mariana (Black spruce) (Abies mariana): chlB, Light-independent protochlorophyllide reductase subunit B (P37853)
- Picosynechococcus sp. (strain ATCC 27264 / PCC 7002 / PR-6) (Agmenellum quadruplicatum): chlB, Light-independent protochlorophyllide reductase subunit B (B1XP49; by sequence model); chlL, Light-independent protochlorophyllide reductase iron-sulfur ATP-binding protein (Q53450; by sequence model)
- Pinus contorta (Shore pine) (Lodgepole pine): chlN, Light-independent protochlorophyllide reductase subunit N (P26180; by sequence model); chlL, Light-independent protochlorophyllide reductase iron-sulfur ATP-binding protein (P26181; by sequence model)
- Pinus koraiensis (Korean pine): chlL, Light-independent protochlorophyllide reductase iron-sulfur ATP-binding protein (Q85WT6; by sequence model); chlN, Light-independent protochlorophyllide reductase subunit N (Q85WU5; by sequence model); chlB, Light-independent protochlorophyllide reductase subunit B (Q85X76; by sequence model)
- Pinus strobus (Eastern white pine): chlB, Light-independent protochlorophyllide reductase subunit B (Q95666; by sequence model)
- Pinus thunbergii (Japanese black pine) (Pinus thunbergiana): chlL, Light-independent protochlorophyllide reductase iron-sulfur ATP-binding protein (P41645; by sequence model); chlN, Light-independent protochlorophyllide reductase subunit N (P41646; by sequence model); chlB, Light-independent protochlorophyllide reductase subunit B (Q00864; by sequence model)
- Pleurastrum terricola (Filamentous green alga) (Leptosira terrestris): chlB, Light-independent protochlorophyllide reductase subunit B (A6YGA3; by sequence model); chlL, Light-independent protochlorophyllide reductase iron-sulfur ATP-binding protein (A6YGA4; by sequence model); chlN, Light-independent protochlorophyllide reductase subunit N (A6YGA5; by sequence model)
- Pleurozium schreberi (Schreber's big red stem moss) (Calliergonella schreberi): chlB, Light-independent protochlorophyllide reductase subunit B (P37854)
- Polystichum acrostichoides (Christmas fern) (Nephrodium acrostichoides): chlL, Light-independent protochlorophyllide reductase iron-sulfur ATP-binding protein (P36439)
- Polytrichum commune (Haircap moss): chlB, Light-independent protochlorophyllide reductase subunit B (P37852)
- Porphyra purpurea (Red seaweed) (Ulva purpurea): chlL, Light-independent protochlorophyllide reductase iron-sulfur ATP-binding protein (P51187; by sequence model); chlN, Light-independent protochlorophyllide reductase subunit N (P51188; by sequence model); chlB, Light-independent protochlorophyllide reductase subunit B (P51278; by sequence model)
- Prochlorococcus marinus (strain AS9601): chlL, Light-independent protochlorophyllide reductase iron-sulfur ATP-binding protein (A2BQ24; by sequence model); chlB, Light-independent protochlorophyllide reductase subunit B (A2BQ25; by sequence model); chlN, Light-independent protochlorophyllide reductase subunit N (A2BQ26; by sequence model)
- Prochlorococcus marinus (strain MIT 9211): chlL, Light-independent protochlorophyllide reductase iron-sulfur ATP-binding protein (A9BEG6; by sequence model); chlB, Light-independent protochlorophyllide reductase subunit B (A9BEG7; by sequence model); chlN, Light-independent protochlorophyllide reductase subunit N (A9BEG8; by sequence model)
- Prochlorococcus marinus (strain MIT 9215): chlL, Light-independent protochlorophyllide reductase iron-sulfur ATP-binding protein (A8G3Q8; by sequence model); chlB, Light-independent protochlorophyllide reductase subunit B (A8G3Q9; by sequence model); chlN, Light-independent protochlorophyllide reductase subunit N (A8G3R0; by sequence model)
- Prochlorococcus marinus (strain MIT 9301): chlL, Light-independent protochlorophyllide reductase iron-sulfur ATP-binding protein (A3PBR7; by sequence model); chlB, Light-independent protochlorophyllide reductase subunit B (A3PBR8; by sequence model); chlN, Light-independent protochlorophyllide reductase subunit N (A3PBR9; by sequence model)
- Prochlorococcus marinus (strain MIT 9303): chlL, Light-independent protochlorophyllide reductase iron-sulfur ATP-binding protein (A2C7T4; by sequence model); chlB, Light-independent protochlorophyllide reductase subunit B (A2C7T5; by sequence model); chlN, Light-independent protochlorophyllide reductase subunit N (A2C7T6; by sequence model)
- Prochlorococcus marinus (strain MIT 9312): chlN, Light-independent protochlorophyllide reductase subunit N (Q31BY9; by sequence model); chlB, Light-independent protochlorophyllide reductase subunit B (Q31BZ0; by sequence model); chlL, Light-independent protochlorophyllide reductase iron-sulfur ATP-binding protein (Q31BZ1; by sequence model)
- Prochlorococcus marinus (strain MIT 9313): chlL, Light-independent protochlorophyllide reductase iron-sulfur ATP-binding protein (Q7V6E7; by sequence model); chlB, Light-independent protochlorophyllide reductase subunit B (Q7V6E8; by sequence model); chlN, Light-independent protochlorophyllide reductase subunit N (Q7V6E9; by sequence model)
- Prochlorococcus marinus (strain MIT 9515): chlL, Light-independent protochlorophyllide reductase iron-sulfur ATP-binding protein (A2BVK5; by sequence model); chlB, Light-independent protochlorophyllide reductase subunit B (A2BVK6; by sequence model); chlN, Light-independent protochlorophyllide reductase subunit N (A2BVK7; by sequence model)
- Prochlorococcus marinus (strain NATL1A): chlL, Light-independent protochlorophyllide reductase iron-sulfur ATP-binding protein (A2C0Z9; by sequence model); chlN, Light-independent protochlorophyllide reductase subunit N (A2C100; by sequence model); chlB, Light-independent protochlorophyllide reductase subunit B (A2C101; by sequence model)
- Prochlorococcus marinus (strain NATL2A): chlB, Light-independent protochlorophyllide reductase subunit B (Q46GN4; by sequence model); chlN, Light-independent protochlorophyllide reductase subunit N (Q46GN5; by sequence model); chlL, Light-independent protochlorophyllide reductase iron-sulfur ATP-binding protein (Q46GN6; by sequence model)
- Prochlorococcus marinus (strain SARG / CCMP1375 / SS120): chlN, Light-independent protochlorophyllide reductase subunit N (Q7VD37; by sequence model); chlB, Light-independent protochlorophyllide reductase subunit B (Q7VD38; by sequence model); chlL, Light-independent protochlorophyllide reductase iron-sulfur ATP-binding protein (Q7VD39; by sequence model)
- Prochlorococcus marinus subsp. pastoris (strain CCMP1986 / NIES-2087 / MED4): chlN, Light-independent protochlorophyllide reductase subunit N (Q7V2D5; by sequence model); chlB, Light-independent protochlorophyllide reductase subunit B (Q7V2D6; by sequence model); chlL, Light-independent protochlorophyllide reductase iron-sulfur ATP-binding protein (Q7V2D7; by sequence model)
- Prosthecochloris aestuarii (strain DSM 271 / SK 413): bchL, Light-independent protochlorophyllide reductase iron-sulfur ATP-binding protein (B4S591; by sequence model); bchB, Light-independent protochlorophyllide reductase subunit B (B4S592; by sequence model)
- Pyropia yezoensis (Susabi-nori) (Porphyra yezoensis): chlB, Light-independent protochlorophyllide reductase subunit B (Q1XDK8; by sequence model); chlN, Light-independent protochlorophyllide reductase subunit N (Q1XDU9; by sequence model); chlL, Light-independent protochlorophyllide reductase iron-sulfur ATP-binding protein (Q1XDV0; by sequence model)
- Rhodobacter capsulatus (Rhodopseudomonas capsulata): bchL, Light-independent protochlorophyllide reductase iron-sulfur ATP-binding protein (P0CY53; by sequence model)
- Rhodopseudomonas palustris (strain ATCC BAA-98 / CGA009): bchL, Light-independent protochlorophyllide reductase iron-sulfur ATP-binding protein (Q6N9K0; by sequence model); bchB, Light-independent protochlorophyllide reductase subunit B (Q6N9K2; by sequence model); bchN, Light-independent protochlorophyllide reductase subunit N (Q6N9K3; by sequence model)
- Rhodopseudomonas palustris (strain BisA53): bchL, Light-independent protochlorophyllide reductase iron-sulfur ATP-binding protein (Q07RY2; by sequence model); bchB, Light-independent protochlorophyllide reductase subunit B (Q07RY4; by sequence model); bchN, Light-independent protochlorophyllide reductase subunit N (Q07RY5; by sequence model)
- Rhodopseudomonas palustris (strain BisB18): bchL, Light-independent protochlorophyllide reductase iron-sulfur ATP-binding protein (Q219Q8; by sequence model); bchB, Light-independent protochlorophyllide reductase subunit B (Q219R0; by sequence model); bchN, Light-independent protochlorophyllide reductase subunit N (Q219R1; by sequence model)
- Rhodopseudomonas palustris (strain BisB5): bchN, Light-independent protochlorophyllide reductase subunit N (Q132N2; by sequence model); bchB, Light-independent protochlorophyllide reductase subunit B (Q132N3; by sequence model); bchL, Light-independent protochlorophyllide reductase iron-sulfur ATP-binding protein (Q132N5; by sequence model)
- Rhodopseudomonas palustris (strain HaA2): bchN, Light-independent protochlorophyllide reductase subunit N (Q2ISY6; by sequence model); bchB, Light-independent protochlorophyllide reductase subunit B (Q2ISY7; by sequence model); bchL, Light-independent protochlorophyllide reductase iron-sulfur ATP-binding protein (Q2ISY9; by sequence model)
- Rhodopseudomonas palustris (strain TIE-1): bchN, Light-independent protochlorophyllide reductase subunit N (B3Q7C4; by sequence model); bchB, Light-independent protochlorophyllide reductase subunit B (B3Q7C5; by sequence model)
- Rhodospirillum centenum (strain ATCC 51521 / SW): bchL, Light-independent protochlorophyllide reductase iron-sulfur ATP-binding protein (B6ITW5; by sequence model)
- Rhodospirillum rubrum: bchL, Light-independent protochlorophyllide reductase iron-sulfur ATP-binding protein (Q9L8J5; by sequence model)
- Rhodospirillum rubrum (strain ATCC 11170 / ATH 1.1.1 / DSM 467 / LMG 4362 / NCIMB 8255 / S1): bchN, Light-independent protochlorophyllide reductase subunit N (Q2RWR8; by sequence model); bchB, Light-independent protochlorophyllide reductase subunit B (Q2RWR9; by sequence model); bchL, Light-independent protochlorophyllide reductase iron-sulfur ATP-binding protein (Q2RWS1; by sequence model)
- Rippkaea orientalis (strain PCC 8801 / RF-1) (Cyanothece sp. (strain PCC 8801)): chlB, Light-independent protochlorophyllide reductase subunit B (B7JV38; by sequence model); chlL, Light-independent protochlorophyllide reductase iron-sulfur ATP-binding protein (B7JYK3; by sequence model)
- Roseiflexus castenholzii (strain DSM 13941 / HLO8): bchN, Light-independent protochlorophyllide reductase subunit N (A7NJF9; by sequence model); bchB, Light-independent protochlorophyllide reductase subunit B (A7NJG0; by sequence model); bchL, Light-independent protochlorophyllide reductase iron-sulfur ATP-binding protein (A7NJG1; by sequence model)
- Roseiflexus sp. (strain RS-1): bchL, Light-independent protochlorophyllide reductase iron-sulfur ATP-binding protein (A5UUJ4; by sequence model); bchB, Light-independent protochlorophyllide reductase subunit B (A5UUJ5; by sequence model); bchN, Light-independent protochlorophyllide reductase subunit N (A5UUJ6; by sequence model)
- Roseobacter denitrificans (strain ATCC 33942 / OCh 114) (Erythrobacter sp. (strain OCh 114)) (Roseobacter denitrificans): bchN, Light-independent protochlorophyllide reductase subunit N (Q16DR9; by sequence model); bchB, Light-independent protochlorophyllide reductase subunit B (Q16DS0; by sequence model); bchL, Light-independent protochlorophyllide reductase iron-sulfur ATP-binding protein (Q16DS2; by sequence model)
- Rubrivivax gelatinosus (strain NBRC 100245 / IL144): bchN, Light-independent protochlorophyllide reductase subunit N (Q9JPA2; by sequence model); bchB, Light-independent protochlorophyllide reductase subunit B (Q9JPA3; by sequence model); bchL, Light-independent protochlorophyllide reductase iron-sulfur ATP-binding protein (Q9JPA5; by sequence model)
- Salvinia auriculata (Eared water-moss) (Salvinia rotundifolia): chlB, Light-independent protochlorophyllide reductase subunit B (P37855)
- Selaginella mollis (Spikemoss): chlB, Light-independent protochlorophyllide reductase subunit B (P37856)
- Sphaeropteris cooperi (Australian tree fern) (Cyathea cooperi): chlB, Light-independent protochlorophyllide reductase subunit B (Q33076)
- Spinulum annotinum (Stiff clubmoss) (Lycopodium annotinum): chlB, Light-independent protochlorophyllide reductase subunit B (P37847)
- Stangeria eriopus (Natal grass cycad) (Lomaria eriopus): chlB, Light-independent protochlorophyllide reductase subunit B (Q33093)
- Staurastrum punctulatum (Green alga) (Cosmoastrum punctulatum): chlB, Light-independent protochlorophyllide reductase subunit B (Q32RS2; by sequence model); chlL, Light-independent protochlorophyllide reductase iron-sulfur ATP-binding protein (Q32RZ7; by sequence model); chlN, Light-independent protochlorophyllide reductase subunit N (Q32RZ8; by sequence model)
- Stigeoclonium helveticum (Green alga): chlL, Light-independent protochlorophyllide reductase iron-sulfur ATP-binding protein (Q06SC7; by sequence model); chlN, Light-independent protochlorophyllide reductase subunit N (Q06SE3; by sequence model); chlB, Light-independent protochlorophyllide reductase subunit B (Q06SE5; by sequence model)
- Synechococcus elongatus (strain ATCC 33912 / PCC 7942 / FACHB-805) (Anacystis nidulans R2): chlL, Light-independent protochlorophyllide reductase iron-sulfur ATP-binding protein (P54207; by sequence model); chlN, Light-independent protochlorophyllide reductase subunit N (P54208; by sequence model); chlB, Light-independent protochlorophyllide reductase subunit B (Q8GJN0; by sequence model)
- Synechococcus sp. (strain ATCC 27144 / PCC 6301 / SAUG 1402/1) (Anacystis nidulans): chlB, Light-independent protochlorophyllide reductase subunit B (Q5MZS4; by sequence model); chlL, Light-independent protochlorophyllide reductase iron-sulfur ATP-binding protein (Q5N5U1; by sequence model); chlN, Light-independent protochlorophyllide reductase subunit N (Q5N5U2; by sequence model)
- Synechococcus sp. (strain CC9311): chlL, Light-independent protochlorophyllide reductase iron-sulfur ATP-binding protein (Q0I8P4; by sequence model); chlB, Light-independent protochlorophyllide reductase subunit B (Q0I8P5; by sequence model); chlN, Light-independent protochlorophyllide reductase subunit N (Q0I8P6; by sequence model)
- Synechococcus sp. (strain CC9605): chlN, Light-independent protochlorophyllide reductase subunit N (Q3ALL6; by sequence model); chlB, Light-independent protochlorophyllide reductase subunit B (Q3ALL7; by sequence model); chlL, Light-independent protochlorophyllide reductase iron-sulfur ATP-binding protein (Q3ALL9; by sequence model)
- Synechococcus sp. (strain CC9902): chlL, Light-independent protochlorophyllide reductase iron-sulfur ATP-binding protein (Q3AWT4; by sequence model); chlB, Light-independent protochlorophyllide reductase subunit B (Q3AWT5; by sequence model); chlN, Light-independent protochlorophyllide reductase subunit N (Q3AWT6; by sequence model)
- Synechococcus sp. (strain JA-2-3B'a(2-13)) (Cyanobacteria bacterium Yellowstone B-Prime): chlB, Light-independent protochlorophyllide reductase subunit B (Q2JJM9; by sequence model); chlL, Light-independent protochlorophyllide reductase iron-sulfur ATP-binding protein (Q2JMP3; by sequence model); chlN, Light-independent protochlorophyllide reductase subunit N (Q2JMP5; by sequence model)
- Synechococcus sp. (strain JA-3-3Ab) (Cyanobacteria bacterium Yellowstone A-Prime): chlN, Light-independent protochlorophyllide reductase subunit N (Q2JS72; by sequence model); chlL, Light-independent protochlorophyllide reductase iron-sulfur ATP-binding protein (Q2JS74; by sequence model); chlB, Light-independent protochlorophyllide reductase subunit B (Q2JVX9; by sequence model)
- Synechococcus sp. (strain RCC307): chlN, Light-independent protochlorophyllide reductase subunit N (A5GUA8; by sequence model); chlB, Light-independent protochlorophyllide reductase subunit B (A5GUA9; by sequence model); chlL, Light-independent protochlorophyllide reductase iron-sulfur ATP-binding protein (A5GUB0; by sequence model)
- Synechococcus sp. (strain WH7803): chlL, Light-independent protochlorophyllide reductase iron-sulfur ATP-binding protein (A5GJI1; by sequence model); chlB, Light-independent protochlorophyllide reductase subunit B (A5GJI2; by sequence model); chlN, Light-independent protochlorophyllide reductase subunit N (A5GJI3; by sequence model)
- Synechocystis sp. (strain ATCC 27184 / PCC 6803 / Kazusa): chlN, Light-independent protochlorophyllide reductase subunit N (P28372; by sequence model); chlL, Light-independent protochlorophyllide reductase iron-sulfur ATP-binding protein (P28373; by sequence model); chlB, Light-independent protochlorophyllide reductase subunit B (Q55607; by sequence model)
- Tetradesmus obliquus (Green alga) (Acutodesmus obliquus): chlL, Light-independent protochlorophyllide reductase iron-sulfur ATP-binding protein (Q1KVR9; by sequence model); chlB, Light-independent protochlorophyllide reductase subunit B (Q1KVW2; by sequence model); chlN, Light-independent protochlorophyllide reductase subunit N (Q1KVX6; by sequence model)
- Thermosynechococcus vestitus (strain NIES-2133 / IAM M-273 / BP-1): chlB, Light-independent protochlorophyllide reductase subunit B (Q8DGC6; by sequence model); chlL, Light-independent protochlorophyllide reductase iron-sulfur ATP-binding protein (Q8DGH0; by sequence model); chlN, Light-independent protochlorophyllide reductase subunit N (Q8DGH2; by sequence model)
- Trichodesmium erythraeum (strain IMS101): chlB, Light-independent protochlorophyllide reductase subunit B (Q10Y17; by sequence model); chlL, Light-independent protochlorophyllide reductase iron-sulfur ATP-binding protein (Q115L1; by sequence model); chlN, Light-independent protochlorophyllide reductase subunit N (Q115L3; by sequence model)
- Trichormus variabilis (strain ATCC 29413 / PCC 7937) (Anabaena variabilis): chlB, Light-independent protochlorophyllide reductase subunit B (Q3M7G3; by sequence model); chlL, Light-independent protochlorophyllide reductase iron-sulfur ATP-binding protein (Q3MAN6; by sequence model); chlN, Light-independent protochlorophyllide reductase subunit N (Q3MAN8; by sequence model)
- Zamia fischeri (Cycad): chlB, Light-independent protochlorophyllide reductase subunit B (P37857)
- Zygnema circumcarinatum (Green alga): chlN, Light-independent protochlorophyllide reductase subunit N (Q32RK6; by sequence model); chlL, Light-independent protochlorophyllide reductase iron-sulfur ATP-binding protein (Q32RK7; by sequence model); chlB, Light-independent protochlorophyllide reductase subunit B (Q32RP9; by sequence model)

Literature: PMID:8199775, PMID:18358835
